MNXR123206: reaction in the MetaNetX namespace

Reaction: dTDP-beta-L-rhamnose + a lipopolysaccharide = dTDP + beta-L-rhamnoside
Not balanced or not checked.
Compounds:
- dTDP-beta-L-rhamnose (MNXM1106112; chebi:57510), C16H24N2O15P2, charge -2, SMILES CC1=CN([C@H]2C[C@H](O)[C@@H](COP(=O)([O-])OP(=O)([O-])O[C@H]3O[C@@H](C)[C@H](O)[C@@H](O)[C@H]3O)O2)C(=O)NC1=O
- a lipopolysaccharide (MNXM738753; metacycM:Lipopolysaccharides), C162H281N2O89P4*, charge -10, SMILES [*]O[C@H]1[C@H](O)[C@@H](O)[C@@H](O[C@H]2[C@@H](O[C@@H]3[C@@H](O)[C@@H](O[C@@H]4[C@H](O)[C@H](O[C@@H]5[C@H](O)[C@@H](O[C@H]6[C@@H]([C@H](O)CO)O[C@@](OC[C@H]7O[C@@H](OC[C@H]8O[C@H](OP(=O)([O-])[O-])[C@H](NC(=O)C[C@H](O)CCCCCCCCCCC)[C@@H](OC(=O)C[C@H](O)CCCCCCCCCCC)[C@@H]8O)[C@H](NC(=O)C[C@@H](CCCCCCCCCCC)OC(=O)CCCCCCCCCCC)[C@@H](OC(=O)C[C@@H](CCCCCCCCCCC)OC(=O)CCCCCCCCCCCCC)[C@@H]7OP(=O)([O-])[O-])(C(=O)[O-])C[C@H]6O[C@]6(C(=O)[O-])C[C@@H](O)[C@@H](O)[C@@H]([C@H](O)CO)O6)O[C@H]([C@@H](O)CO)[C@H]5OP(=O)([O-])[O-])O[C@H]([C@H](O)CO[C@H]5O[C@H]([C@@H](O)CO)[C@@H](O)[C@H](O)[C@@H]5O)[C@H]4OP(=O)([O-])[O-])O[C@H](CO[C@H]4O[C@H](CO)[C@H](O)[C@H](O)[C@H]4O)[C@H]3O)O[C@H](CO)[C@@H](O)[C@@H]2O)O[C@@H]1CO[C@H]1OC([C@@H](O)CO)[C@@H](O)[C@H](O)[C@@H]1O
- dTDP (MNXM152; chebi:58369), C10H13N2O11P2, charge -3, SMILES CC1=CN([C@H]2C[C@H](O)[C@@H](COP(=O)([O-])OP(=O)([O-])[O-])O2)C(=O)NC1=O
- beta-L-rhamnoside (MNXM736173; chebi:27426), C6H11O5*, charge 0, SMILES [*]O[C@H]1O[C@@H](C)[C@H](O)[C@@H](O)[C@H]1O

The same reaction in each source database:
- MetaCyc RXN0-5129: a lipopolysaccharide + dTDP-beta-L-rhamnose => a rhamnosyl lipopolysaccharide + dTDP
